A KEGG ortholog group

[Functional classification]
KEGG Orthology (KO) > Not Included in Pathway or Brite > Unclassified: metabolism > Energy metabolism

This ortholog is nitrogen fixation protein NifX.
KEGG ortholog K02596
Symbol: nifX
